Reaction catalysed:
- a 1-[(9Z,12Z)-octadecdienoyl]-2-acyl-glycerolipid + 2 reduced [2Fe-2S]-[ferredoxin] + O2 + 2 H(+) = a 1-[(6Z,9Z,12Z)-octadectrienoyl]-2-acyl-glycerolipid + 2 oxidized [2Fe-2S]-[ferredoxin] + 2 H2O
Rhea reactions: a 1-[(9Z,12Z)-octadecdienoyl]-2-acyl-glycerolipid + 2 reduced [2Fe-2S]-[ferredoxin] + O2 + 2 H(+) = a 1-[(6Z,9Z,12Z)-octadectrienoyl]-2-acyl-glycerolipid + 2 oxidized [2Fe-2S]-[ferredoxin] + 2 H2O (RHEA:46780)
Cofactors recorded on its proteins: Fe(2+) (2)
Pathways recorded on its proteins:
- Lipid metabolism; polyunsaturated fatty acid biosynthesis (2)

Swiss-Prot proteins (2 in 2 organisms):
- Limnospira platensis (Arthrospira platensis): desD (Q54795)
- Synechocystis sp. (strain ATCC 27184 / PCC 6803 / Kazusa): desD (Q08871)

This is EC 1.14.19.46, sn-1 linoleoyl-lipid 6-desaturase.
Class: Oxidoreductases (EC 1.-.-.-) > Acting on paired donors, with incorporation or reduction of molecular oxygen. The oxygen incorporated need not be derived from O2 (EC 1.14.-.-) > With oxidation of a pair of donors resulting in the reduction of molecular oxygen to two molecules of water (EC 1.14.19.-)
Comments:
- The enzyme, characterized from cyanobacteria, introduces a cis double bond at carbon 6 of linoleoyl groups (18:2) attached to the sn-1 position of glycerolipids.
- The enzyme is a front-end desaturase, introducing the new double bond between a pre-existing double bond and the carboxyl-end of the fatty acid.
- It is non-specific with respect to the polar head group of the glycerolipid.
